SBML model, repository KevinJChen/cellcollective: Senescence Associated Secretory Phenotype

Publication: PMID 29206223

Cells and tissues are exposed to stress from numerous sources. Senescence is a protective mechanism that prevents malignant tissue changes and constitutes a fundamental mechanism of aging. It can be accompanied by a senescence associated secretory phenotype (SASP) that causes chronic inflammation. We present a Boolean network model-based gene regulatory network of the SASP, incorporating published gene interaction data. The simulation results describe current biological knowledge. The model predicts different in-silico knockouts that prevent key SASP-mediators, IL-6 and IL-8, from getting activated upon DNA damage. The NF-κB Essential Modulator (NEMO) was the most promising in-silico knockout candidate and we were able to show its importance in the inhibition of IL-6 and IL-8 following DNA-damage in murine dermal fibroblasts in-vitro. We strengthen the speculated regulator function of the NF-κB signaling pathway in the onset and maintenance of the SASP using in-silico and in-vitro approaches. We were able to mechanistically show, that DNA damage mediated SASP triggering of IL-6 and IL-8 is mainly relayed through NF-κB, giving access to possible therapy targets for SASP-accompanied diseases.

Compartments: extracellular; cytosol

Species
- Hypoxia: symbol S_8; in extracellular; fixed. Exogenous factor describing Hypoxia
- DNAD: symbol S_20; in extracellular; fixed. DNA Damage, Defective Telomeres, etc. This serves as an input signal to any kind of severe DNA damage.
- p38: symbol S_1; in cytosol; initial 0; levels 0-1. p38 MAPK kinases
- NEMO: symbol S_2; in cytosol; initial 0; levels 0-1. Protein: NF-kappa-B essential modulator Gene: IKBKG UniProt ID: Q9Y6K9 Gene ID: 8517
- RB : symbol S_3; in cytosol; initial 0; levels 0-1. hypophosphorylated retinoblastoma protein Protein: Retinoblastoma-associated protein Gene: RB1 UniProt ID: P06400 Gene ID: 5925
- Elk1: symbol S_4; in cytosol; initial 0; levels 0-1. Protein: ETS domain-containing protein Elk-1 Gene: ELK1 UniProt ID: P19419 Gene ID: 2002
- ERK1_2: symbol S_5; in cytosol; initial 0; levels 0-1. Protein: Mitogen-activated protein kinase 3/Mitogen-activated protein kinase 1 UniProt ID: P27361/P28482 Gene: MAPK3/MAPK1 Gene ID: 5595/5594
- TAB: symbol S_6; in cytosol; initial 0; levels 0-1. TGF-beta-activated kinases
- AP1: symbol S_7; in cytosol; initial 0; levels 0-1. Activator protein 1 AP1 refers to dimeric transcription factors composed of Jun, Fos, or ATF. In this model, AP1 is a dimeric transcription factor composed of Jun and Fos.
- CDK2: symbol S_9; in cytosol; initial 0; levels 0-1. Protein: Cyclin-dependent kinase 2 Gene: CDK2 UniProt ID: P24941 Gene ID: 1017
- MKK: symbol S_10; in cytosol; initial 0; levels 0-1. MAP kinase kinase
- PI3K: symbol S_11; in cytosol; initial 0; levels 0-1. Phosphoinositide 3-kinase
- Oncogene: symbol S_12; in cytosol; initial 0; levels 0-1. Oncogene induced senescence
- JAK: symbol S_13; in cytosol; initial 0; levels 0-1. Tyrosine-protein kinases
- cJun: symbol S_14; in cytosol; initial 0; levels 0-1. Protein: Transcription factor AP-1 Gene: JUN UniProt ID: P05412 Gene ID: 3725
- TRAF6: symbol S_15; in cytosol; initial 0; levels 0-1. Protein: TNF receptor-associated factor 6 Gene: TRAF6 UniProt ID: Q9Y4K3 Gene ID: 7189
- IL1R: symbol S_16; in cytosol; initial 0; levels 0-1. Interleukin-1 receptor
- NIK: symbol S_17; in cytosol; initial 0; levels 0-1. NF-kappaB-inducing kinase Protein: Mitogen-activated protein kinase kinase kinase 14 Gene: MAP3K14 UniProt ID: Q99558 Gene ID: 9606
- IL8: symbol S_18; in cytosol; initial 0; levels 0-1. Protein: Interleukin-8 Gene: CXCL8 UniProt ID: P10145 Gene ID: 3576
- CEBPbeta: symbol S_19; in cytosol; initial 0; levels 0-1. Protein: CCAAT/enhancer-binding protein beta Gene: CEBPB UniProt ID: P17676 Gene ID: 1051
- JNK: symbol S_21; in cytosol; initial 0; levels 0-1. c-Jun kinases
- p21: symbol S_22; in cytosol; initial 0; levels 0-1. Protein: Cyclin-dependent kinase inhibitor 1 Gene: CDKN1A UniProt ID: P38936 Gene ID: 1026
- IL6: symbol S_23; in cytosol; initial 0; levels 0-1. Protein: Interleukin-6 Gene: IL6 UniProt ID: P05231 Gene ID: 3569
- GP130: symbol S_24; in cytosol; initial 0; levels 0-1. Protein: Interleukin-6 receptor subunit beta Gene: IL6ST UniProt ID: P40189 Gene ID: 3572
- E2F: symbol S_25; in cytosol; initial 0; levels 0-1. Transcription factor E2F
- MDM2: symbol S_26; in cytosol; initial 0; levels 0-1. E3 ubiquitin-protein ligase Mdm2 Gene: MDM2 UniProt ID: Q00987 Gene ID: 4193
- CHK1: symbol S_27; in cytosol; initial 0; levels 0-1. Protein: Serine/threonine-protein kinase Chk1 Gene: CHEK1 UniProt ID: O1475 Gene ID: 1111
- mTOR: symbol S_28; in cytosol; initial 0; levels 0-1. mammalian target of rapamycin Protein: Serine/threonine-protein kinase mTOR Gene: MTOR UniProt ID: P42345 Gene ID: 2475
- NFkB: symbol S_29; in cytosol; initial 0; levels 0-1. Nuclear factor NF-kappa-B
- CDK4: symbol S_30; in cytosol; initial 0; levels 0-1. Protein: Cyclin-dependent kinase 4 Gene: CDK4 UniProt ID: P11802 Gene ID: 1019
- p53: symbol S_31; in cytosol; initial 0; levels 0-1. Protein: Cellular tumor antigen p53 Gene: TP53 UniProt ID: P04637 Gene ID: 7157
- ATM: symbol S_32; in cytosol; initial 0; levels 0-1. Protein: protein kinase ataxia-telangiectasia mutated Gene: ATM UniProt ID: Q13315 Gene ID: 472
- IKK: symbol S_33; in cytosol; initial 0; levels 0-1. Inhibitor of nuclear factor kappa-B kinase Subunits: Inhibitor of nuclear factor kappa-B kinase subunit alpha/Inhibitor of nuclear factor kappa-B kinase subunit beta Gene: CHUK/IKBKB UniProt ID: O15111/O14920 Gene ID: 1147/3551
- HIF1: symbol S_34; in cytosol; initial 0; levels 0-1. Protein: Hypoxia-inducible factor 1-alpha Gene: HIF1A UniProt ID: Q16665 Gene ID: 3091
- IkB: symbol S_35; in cytosol; initial 0; levels 0-1. NF-kappa-B inhibitor
- IL6R: symbol S_36; in cytosol; initial 0; levels 0-1. Interleukin-6 receptor Protein: Interleukin-6 receptor subunit alpha Gene: IL6R UniProt ID: P08887 Gene ID: 3570
- IRAK: symbol S_37; in cytosol; initial 0; levels 0-1. Interleukin-1 receptor-associated kinases
- MKP1: symbol S_38; in cytosol; initial 0; levels 0-1. Protein: Dual specificity protein phosphatase 1 Gene: DUSP1 UniProt ID: P28562 Gene ID: 1843
- CHK2: symbol S_39; in cytosol; initial 0; levels 0-1. Protein: Serine/threonine-protein kinase Chk2 Gene: CHEK2 UniProt ID: O96017 Gene ID: 11200
- Akt: symbol S_40; in cytosol; initial 0; levels 0-1. Protein: RAC-alpha serine/threonine-protein kinase Gene: AKT1 UniProt ID: P31749 Gene ID: 207
- MyD88: symbol S_41; in cytosol; initial 0; levels 0-1. Protein: Myeloid differentiation primary response protein MyD88 Gene: MYD88 UniProt ID: Q99836 Gene ID: 17874
- TAK1: symbol S_42; in cytosol; initial 0; levels 0-1. Protein: Mitogen-activated protein kinase kinase kinase 7 Gene: MAP3K7 UniProt ID: O43318 Gene ID: 6885
- IL1: symbol S_43; in cytosol; initial 0; levels 0-1. Interleukin-1
- p16INK4: symbol S_44; in cytosol; initial 0; levels 0-1. Protein: Cyclin-dependent kinase inhibitor 2A Gene: CDKN2A UniProt ID: P42771 Gene ID: 1029
- ATR: symbol S_45; in cytosol; initial 0; levels 0-1. Protein: Serine/threonine-protein kinase ataxia telangiectasia and Rad3-related protein Gene: ATR UniProtID: Q13535 Gene ID: 545
- pRB: symbol S_46; in cytosol; initial 0; levels 0-1. hyperphosphorylated retinoblastoma protein Protein: Retinoblastoma-associated protein Gene: RB1 UniProt ID: P06400 Gene ID: 5925
- SOCS3: symbol S_47; in cytosol; initial 0; levels 0-1. Protein: Suppressor of cytokine signaling 3 Gene: SOCS3 UniProt ID: O14543 Gene ID: 9021
- cFos: symbol S_48; in cytosol; initial 0; levels 0-1. Protein: Proto-oncogene c-Fos Gene: FOS UniProt ID: P01100 Gene ID: 2353
- MEK1_2: symbol S_49; in cytosol; initial 0; levels 0-1. Protein: Dual specificity mitogen-activated protein kinase kinase 1/Dual specificity mitogen-activated protein kinase kinase 2 Gene ID: 5604/ 5605 Gene: MAP2K1/MAP2K2 UniProt ID: Q02750/P36507
- MEKK: symbol S_50; in cytosol; initial 0; levels 0-1. Mitogen-activated protein kinase kinase kinase
- STAT3: symbol S_51; in cytosol; initial 0; levels 0-1. Protein: Signal transducer and activator of transcription 3 Gene: STAT3 UniProt ID: P40763 Gene ID: 6774

Logical rules
- p38: level 1 if S_10 = 1 and not (S_38 = 1); otherwise 0
   inputs: MKP1 (inhibits), MKK (activates)
   MKK activates p38. MKP1 inhibits p38 and is dominant to MKK.
- NEMO: level 1 if S_20 = 1; otherwise 0
   inputs: DNAD (activates)
   DNAD activates NEMO.
- RB : level 1 if not (S_46 = 1 or S_30 = 1 or S_9 = 1); otherwise 0
   inputs: CDK4 (inhibits), CDK2 (inhibits), pRB (inhibits)
   CDK2, CDK4, and pRB inhibits RB.
- Elk1: level 1 if S_5 = 1; otherwise 0
   inputs: ERK1_2 (activates)
   ERK1_2 activates Elk1.
- ERK1_2: level 1 if S_49 = 1 and S_23 = 1; otherwise 0
   inputs: IL6 (activates), MEK1_2 (activates)
   MEK1_2 actuvates ERK1_2 when IL6 is active.
- TAB: level 1 if S_37 = 1 or S_15 = 1; otherwise 0
   inputs: TRAF6 (activates), IRAK (activates)
   IRAK and TRAF6 activates TAB.
- AP1: level 1 if S_14 = 1 and S_48 = 1; otherwise 0
   inputs: cJun (activates), cFos (activates)
   cJun activates AP1 when cFos is active.
- CDK2: level 1 if S_25 = 1 and not (S_22 = 1); otherwise 0
   inputs: p21 (inhibits), E2F (activates)
   E2F activates CDK2.
- MKK: level 1 if S_50 = 1 or S_42 = 1; otherwise 0
   inputs: MEKK (activates), TAK1 (activates)
   MEKK and TAK1 activate MKK.
- PI3K: level 1 if S_13 = 1; otherwise 0
   inputs: JAK (activates)
   JAK activates PI3K.
- Oncogene: level 1 if S_18 = 1 or S_23 = 1; otherwise 0
   inputs: IL6 (activates), IL8 (activates)
   IL6 and IL8 activate Oncogene.
- JAK: level 1 if S_36 = 1 and not (S_47 = 1); otherwise 0
   inputs: SOCS3 (inhibits), IL6R (activates)
   IL6R activates JAK. SOCS3 inhibits JAK and is dominant to IL6R.
- cJun: level 1 if S_48 = 1 and (S_19 = 1 or S_1 = 1 or S_21 = 1 or S_5 = 1); otherwise 0
   inputs: CEBPbeta (activates), p38 (activates), JNK (activates), cFos (activates), ERK1_2 (activates)
   cFos activates cJun when CEBPbera, ERK1_2, JNK, or p38 is active.
- TRAF6: level 1 if S_37 = 1; otherwise 0
   inputs: IRAK (activates)
   IRAK activates TRAF6.
- IL1R: level 1 if S_43 = 1; otherwise 0
   inputs: IL1 (activates)
   IL1 activates IL1R.
- NIK: level 1 if S_42 = 1; otherwise 0
   inputs: TAK1 (activates)
   TAK1 activates NIK
- IL8: level 1 if S_29 = 1 or S_7 = 1 or S_19 = 1; otherwise 0
   inputs: AP1 (activates), CEBPbeta (activates), NFkB (activates)
   AP1, CEBPbeta, and NFkB active IL8.
- CEBPbeta: level 1 if S_4 = 1; otherwise 0
   inputs: Elk1 (activates)
   Elk1 activates CEBPbeta.
- JNK: level 1 if S_10 = 1 and not (S_38 = 1); otherwise 0
   inputs: MKP1 (inhibits), MKK (activates)
   MKK activates JNK. MKP1 inhibits JNK and is dominant to MKK.
- p21: level 1 if S_34 = 1 or S_31 = 1; otherwise 0
   inputs: HIF1 (activates), p53 (activates)
   HIF1 and p53 activate p21.
- IL6: level 1 if S_29 = 1 or S_19 = 1 or S_5 = 1; otherwise 0
   inputs: CEBPbeta (activates), NFkB (activates), ERK1_2 (activates)
   CEBPbeta, ERK1_2, and NFkB activate IL6.
- GP130: level 1 if S_23 = 1; otherwise 0
   inputs: IL6 (activates)
   IL6 activates GP130.
- E2F: level 1 if S_25 = 1 and not (S_3 = 1) or S_46 = 1 and not (S_3 = 1); otherwise 0
   inputs: RB  (inhibits), pRB (activates), E2F (activates)
   E2F and pRB activate E2F. RB inhibits E2F and is dominant to E2F and pRB.
- MDM2: level 1 if S_31 = 1 and not (S_32 = 1); otherwise 0
   inputs: ATM (inhibits), p53 (activates)
   p53 activates MDM2. ATM inhibits p53 and is dominant to MDM2.
- CHK1: level 1 if S_45 = 1; otherwise 0
   inputs: ATR (activates)
   ATR activates CHK1.
- mTOR: level 1 if S_40 = 1; otherwise 0
   inputs: Akt (activates)
   Akt activates mTOR.
- NFkB: level 1 if S_33 = 1 and not (S_35 = 1); otherwise 0
   inputs: IKK (activates), IkB (inhibits)
   IKK activates NFkB. IkB inhibits NFkB and is dominant to IKK.
- CDK4: level 1 if not (S_22 = 1 or S_44 = 1); otherwise 0
   inputs: p16INK4 (inhibits), p21 (inhibits)
   p16INK4 inhibits CDK4. p21 inhibits CDK4.
- p53: level 1 if S_39 = 1 and not (S_26 = 1) or S_32 = 1 and not (S_26 = 1) or S_27 = 1 and not (S_26 = 1); otherwise 0
   inputs: ATM (activates), CHK1 (activates), MDM2 (inhibits), CHK2 (activates)
   ATM, CHK1, and CHK2 activate p53. MDM2 inhibits p53 and is dominant to ATM, CHK1, and CHK2.
- ATM: level 1 if S_20 = 1; otherwise 0
   inputs: DNAD (activates)
   DNAD activates ATM.
- IKK: level 1 if S_2 = 1 or S_40 = 1 or S_17 = 1; otherwise 0
   inputs: Akt (activates), NEMO (activates), NIK (activates)
   Akt, NEMO, and NIK activates IKK.
- HIF1: level 1 if S_8 = 1 and not (S_31 = 1); otherwise 0
   inputs: Hypoxia (activates), p53 (inhibits)
   Hypoxia activates HIF1. p53 inhibits HIF1 and is dominant to Hypoxia.
- IkB: level 1 if S_29 = 1 and not (S_33 = 1 and S_2 = 1) or S_35 = 1 and not (S_33 = 1 and S_2 = 1); otherwise 0
   inputs: IKK (inhibits), NFkB (activates), NEMO (activates), IkB (activates)
   IkB and NFkB activate IkB. IKK inhibits IkB when NEMO is active and is dominant to IkB and NFkB.
- IL6R: level 1 if S_23 = 1; otherwise 0
   inputs: IL6 (activates)
   IL6 activates IL6R.
- IRAK: level 1 if S_37 = 1 or S_16 = 1 or S_41 = 1; otherwise 0
   inputs: IRAK (activates), IL1R (activates), MyD88 (activates)
   ILR, IRAK, and MyD88 activate IRAK.
- MKP1: level 1 if S_7 = 1; otherwise 0
   inputs: AP1 (activates)
   AP1 activates MKP1.
- CHK2: level 1 if S_32 = 1; otherwise 0
   inputs: ATM (activates)
   ATM activates CHK2.
- Akt: level 1 if S_11 = 1; otherwise 0
   inputs: PI3K (activates)
   PI3K activates Akt.
- MyD88: level 1 if S_16 = 1; otherwise 0
   inputs: IL1R (activates)
   IL1R activates MyD88.
- TAK1: level 1 if S_15 = 1 or S_6 = 1; otherwise 0
   inputs: TAB (activates), TRAF6 (activates)
   TAB and TRAF6 activate TAK1.
- IL1: level 1 if S_29 = 1; otherwise 0
   inputs: NFkB (activates)
   NFkB activates IL1.
- p16INK4: level 1 if S_20 = 1 or S_12 = 1; otherwise 0
   inputs: DNAD (activates), Oncogene (activates)
   DNAD and Oncogene activate p16INK4.
- ATR: level 1 if S_20 = 1; otherwise 0
   inputs: DNAD (activates)
   DNAD activates ATR.
- pRB: level 1 if S_30 = 1 or S_9 = 1; otherwise 0
   inputs: CDK4 (activates), CDK2 (activates)
   CDK2 and CDK4 activate pRB.
- SOCS3: level 1 if S_51 = 1; otherwise 0
   inputs: STAT3 (activates)
   STAT3 activates SOCS3.
- cFos: level 1 if S_1 = 1 or S_19 = 1 or S_51 = 1 or S_4 = 1 or S_21 = 1; otherwise 0
   inputs: CEBPbeta (activates), p38 (activates), Elk1 (activates), JNK (activates), STAT3 (activates)
   CEBPbeta, Elk1, JNK, p38, and STAT3 activate cFos.
- MEK1_2: level 1 if S_24 = 1 and S_23 = 1; otherwise 0
   inputs: IL6 (activates), GP130 (activates)
   GP130 activates MEK1_2 when IL6 is active.
- MEKK: level 1 if S_15 = 1; otherwise 0
   inputs: TRAF6 (activates)
   TRAF6 activates MEKK.
- STAT3: level 1 if S_48 = 1 and S_14 = 1 or S_13 = 1 or S_28 = 1; otherwise 0
   inputs: JAK (activates), cJun (activates), cFos (activates), mTOR (activates)
   mTOR and JAK activate STAT3. cFos activates STAT3 when cJun is active.